Hoxa5 (MGI:MGI:96177)
Organism: Mus musculus
Type: Gene Ontology causal activity model

Annotated activities:
- Hoxa5 has DNA binding [PMID 7911971]
- Hoxa5 acts causally upstream of or within intestinal epithelial cell maturation (occurs in intestinal villus; results in maturation of columnar/cuboidal epithelial cell) [PMID 10564089]
- Hoxa5 acts causally upstream of or within respiratory system process [PMID 9441679]
- Hoxa5 acts causally upstream of or within anterior/posterior pattern specification (occurs in C5 vertebra) [PMID 17626057, PMID 9603431]
- Hoxa5 acts causally upstream of or within anterior/posterior pattern specification (occurs in T2 vertebra) [PMID 17626057, PMID 9603431]
- Hoxa5 acts causally upstream of or within embryonic skeletal system development (results in development of T1 vertebra) [PMID 17626057]
- Hoxa5 acts causally upstream of or within embryonic skeletal system development (results in development of C3 vertebra) [PMID 17626057]
- Hoxa5 acts causally upstream of or within mesenchymal-epithelial cell signaling (occurs in mammary gland alveolus) [PMID 16607641]
- Hoxa5 acts causally upstream of or within thyroid gland development (results in development of thyroid gland left lobe colloid-filled follicles) [PMID 12815622]
- Hoxa5 acts causally upstream of or within anterior/posterior pattern specification (occurs in cervical vertebra) [PMID 17417799, PMID 7901120]
- Hoxa5 acts causally upstream of or within anterior/posterior pattern specification (occurs in C6 vertebra) [PMID 17626057, PMID 9603431]
- Hoxa5 acts causally upstream of or within embryonic skeletal system morphogenesis [PMID 17417799]
- Hoxa5 acts causally upstream of or within multicellular organism growth [PMID 12815622]
- Hoxa5 acts causally upstream of or within trachea cartilage morphogenesis [PMID 9441679]
- Hoxa5 acts causally upstream of or within embryonic skeletal system development (results in development of T2 vertebra) [PMID 17626057]
- Hoxa5 acts causally upstream of or within cell-cell signaling (part of mammary gland development) [PMID 16607641]
- Hoxa5 acts causally upstream of or within anterior/posterior pattern specification (occurs in T1 vertebra) [PMID 17626057, PMID 9603431]
- Hoxa5 acts causally upstream of or within embryonic skeletal system development (results in development of sternum) [PMID 17626057]
- Hoxa5 acts causally upstream of or within mammary gland alveolus development (results in development of mammary gland alveolus) [PMID 16607641]
- Hoxa5 acts causally upstream of or within anterior/posterior pattern specification (occurs in C4 vertebra) [PMID 17626057, PMID 9603431]
- Hoxa5 acts causally upstream of or within epithelial tube branching involved in lung morphogenesis (occurs in lung) [PMID 9441679]
- Hoxa5 acts causally upstream of or within cartilage morphogenesis [PMID 9441679]
- Hoxa5 acts causally upstream of or within embryonic skeletal system development (results in development of C4 vertebra) [PMID 17626057]
- Hoxa5 acts causally upstream of or within morphogenesis of an epithelium [PMID 9441679]
- Hoxa5 acts causally upstream of or within thyroid gland development (results in development of thyroid gland right lobe colloid-filled follicles) [PMID 12815622]
- Hoxa5 acts causally upstream of or within embryonic skeletal system development (results in development of C7 vertebra) [PMID 17626057]
- Hoxa5 acts causally upstream of or within mammary gland epithelial cell differentiation (occurs in mammary gland alveolus; results in acquisition of features of epithelial cell) [PMID 16607641]
- Hoxa5 acts causally upstream of or within lung-associated mesenchyme development (results in development of left lung mesenchyme) [PMID 9441679]
- Hoxa5 acts causally upstream of or within bronchiole development (results in development of bronchiole epithelium) [PMID 9441679]
- Hoxa5 acts causally upstream of or within embryonic skeletal system development (results in development of C5 vertebra) [PMID 17626057]
- Hoxa5 acts causally upstream of or within lung development (results in development of lung) [PMID 17417799]
- Hoxa5 acts causally upstream of or within respiratory gaseous exchange by respiratory system [PMID 15295088]
- Hoxa5 acts causally upstream of or within mesenchymal-epithelial cell signaling (occurs in mammary gland fat) [PMID 16607641]
- Hoxa5 acts causally upstream of or within anterior/posterior pattern specification (occurs in C7 vertebra) [PMID 17626057, PMID 9603431]
- Hoxa5 acts causally upstream of or within lung goblet cell differentiation (occurs in bronchus; results in acquisition of features of goblet cell) [PMID 17003488]
- Hoxa5 acts causally upstream of or within pattern specification process (occurs in thoracic segment skeleton) [PMID 11900462]
- Hoxa5 acts causally upstream of or within positive regulation of transcription by RNA polymerase II [PMID 8635464]
- Hoxa5 acts causally upstream of or within lobar bronchus epithelium development (results in development of lobar bronchus epithelium) [PMID 9441679]
- Hoxa5 acts causally upstream of or within anterior/posterior pattern specification (occurs in C3 vertebra) [PMID 17626057, PMID 9603431]
- Hoxa5 acts causally upstream of or within trachea morphogenesis [PMID 9441679]
- Hoxa5 acts causally upstream of or within embryonic skeletal system development (results in development of rib) [PMID 17626057]
- Hoxa5 acts causally upstream of or within cell migration (occurs in lung alveolus; results in movement of myofibroblast cell) [PMID 17003488]
- Hoxa5 acts causally upstream of or within anterior/posterior pattern specification (occurs in thoracic vertebra) [PMID 17417799, PMID 7901120]
- Hoxa5 acts causally upstream of or within lung-associated mesenchyme development (results in development of right lung mesenchyme) [PMID 9441679]
- Hoxa5 acts causally upstream of or within skeletal system development (results in development of thoracic segment skeleton) [PMID 11900462]
- Hoxa5 acts causally upstream of or within lung alveolus development (results in development of lung alveolus) [PMID 17003488]
- Hoxa5 acts causally upstream of or within anterior/posterior pattern specification (occurs in rib) [PMID 17626057]
- Hoxa5 acts causally upstream of or within lung alveolus development (results in development of alveolar septum) [PMID 15295088]
- Hoxa5 acts causally upstream of or within anterior/posterior pattern specification (occurs in sternum) [PMID 17626057]
- Hoxa5 acts causally upstream of or within embryonic skeletal system development (results in development of C6 vertebra) [PMID 17626057]
- Hoxa5 acts causally upstream of or within regulation of mammary gland epithelial cell proliferation [PMID 16607641]
Other statements:
- Hoxa5 (located in nucleus (part of fibroblast)) [PMID 2890554]
- Hoxa5 (located in nucleus) [PMID 8635464]